small toxic protein IbsC
KEGG ortholog K19151
Symbol: ibsC

## Genes in model organisms
  Escherichia coli K-12 MG1655: ibsC
